Pathway figure: Human papillomavirus type 18 E5 oncogene supports cell cycle progression and impairs epithelial differentiation by modulating growth factor receptor signalling during the virus life cycle
Paper: Human papillomavirus type 18 E5 oncogene supports cell cycle progression and impairs epithelial differentiation by modulating growth factor receptor signalling during the virus life cycle. Christopher W. Wasson, et al. Oncotarget. 2017 Nov 28;8(61):103581-103600. PMC5732752, F11

Caption: E5 expression results in enhanced EGFR surface expression and activation, through a process that might require endosome recycling (1). This increases ERK/MAPK activity (2), resulting in activation of substrates, which include cell cycle associated proteins e.g. cyclin B (3). EGFR can suppress keratinocyte differentiation, by inhibiting a number of targets including the KGFR pathway. KGFR transcription is suppressed in E5 expressing cells (4) and KGFR signalling is markedly reduced (5). As a consequence, targets of KGFR including Akt are suppressed, culminating in loss of expression of a number of spinous associated differentiation markers e.g. cytokeratin 1 (K1) (6). As a result keratinocyte differentiation is impaired in cells expressing E5.
